LMP014378, mannose-P-dolichol utilization defect 1 (Macaca mulatta)

Lipid-related gene in the LIPID MAPS Proteome Database (LMP014378). UniProt F6ZE48.

Map Location: chromosome:16
Domains: Mannose-P-dolichol utilization defect 1 protein; PQ-loop repeat